Pathway figure: Concept of immunostimulatory BAMPs
Paper: Biofilm-associated molecular patterns: BAMPs. Peter Østrup Jensen, et al. Infect Immun. 2025 Oct;93(10). PMC12519799, F1

Caption: The concept of immunostimulatory BAMPs. Molecular components of the biofilm, e.g., eDNA, polysaccharides, amyloid fibrils, moonlighting proteins, pore-forming toxins, signal molecules, and modified LPS, stimulate innate immune cells. The membrane-bound PRRs involved in detecting the BAMPs range from known Toll-like receptors (e.g., TLR2, TLR4, and TLR9) and c-type lectin receptors (e.g., MR-CTLD4-7 and dectin-2) to unknown receptors yet to be identified. Soluble PRR, e.g., maltose-binding lectin and serum ficolins of the lectin binding pathway, may also play a role in detecting the polysaccharide BAMPs leading to opsonophagocytosis. The primary immune cells are PMNs and macrophages. The two types of immune cells appear together on the figure, but PMNs are usually present before macrophages. See main text for details. (Created in BioRender. Rybtke, M. (2025) https://BioRender.com/5rz63vn)
